MNXR176997: RXN-7764.c

Reaction: (S)-3-methyl-2-oxopentanoate = CO2 + 2-methylbutanoate
Not balanced or not checked.

The same reaction in each source database:
- ModelSEED rxn24432 (RXN-7764.c): CO2 + 2-Methylbutyrate = 3MOP
